Interplay between Wnt/Beta-catenin signaling and HIV: Virologic and biologic consequences in the CNS
Interplay between Wnt/β-catenin signaling and HIV: Virologic and biologic consequences in the CNS. Lena Al-Harthi. J Neuroimmune Pharmacol. ;7(4):731-739. PMC3518628, F3

β-catenin and TCF-4 repress basal and Tat transactivation of the HIV LTR through distinct mechanisms and are in turn antagonized by HIV Tat. (a) Under basal LTR activity (without significant Tat level), the TCF-4/ β-catenin/SMAR1 complex represses LTR activity and transcription is low or silent. Low levels of Tat may be produced but are primarily retained in the cytoplasm by association with TCF-4. (b) When β-catenin signaling is disrupted by pro-inflammatory mediators (IFNγ) or any other signal that down regulates the β-catenin pathway, this complex is disrupted and LTR activity increases. Once the level of Tat reaches a certain threshold, Tat will a) transactivate the HIV LTR by inducing chromatin remodeling and recruiting positive transcription elongation factor b (pTEFb), allowing for efficient viral replication; and b) antagonize β-catenin signaling through mutual binding/inhibition with TCF-4 and enhanced degradation of β-catenin to maintain a permissive state for HIV replication. The broader biological consequences of productive infection in astrocytes include raising the CNS viral load and increasing production of neurotoxic HIV proteins (Tat, gp120, Vpr), potentially leading to neuronal injury and neuroinflammation. The image is a reprint (), Copyright © Society of Neuroscience, [Journal of Neuroscience, in press, doi:10.1523/JNEUROSCI.3145-12.2012].

Possible Homo sapiens genes, matched automatically to the figure's text: IFNG, AXIN2, CTNNB1, POLI, SMAR
